Flavonoid biosynthesis

ModelSEED model template for Gram-positive bacteria, version 7. Each reaction is followed by the functional roles that bring it into a model.

NADP + cis-3,4-Leucopelargonidin <=> NADPH + H+ + Aromadendrin (rxn02238; conditional)
NADPH + O2 + H+ + Aromadendrin => H2O + NADP + Taxifolin (rxn02239; conditional)
O2 + 2-Oxoglutarate + Taxifolin => H2O + CO2 + Succinate + H+ + Quercetin (rxn01559; conditional)
NADP + Resivit <=> NADPH + H+ + Taxifolin (rxn02598; conditional)
NADPH + O2 + H+ + Taxifolin => H2O + NADP + Ampelopsin (rxn02601; conditional)
O2 + 2-Oxoglutarate + Ampelopsin => H2O + CO2 + Succinate + H+ + Myricetin (rxn04394; conditional)
O2 + 2-Oxoglutarate + cis-3,4-Leucopelargonidin => 2 H2O + CO2 + Succinate + 2 H+ + Pelargonidin (rxn02979; conditional)
NADPH + O2 + H+ + p-Coumaroyl quinic acid => H2O + NADP + Chlorogenate (rxn03016; conditional)
Quinate + Caffeoyl-CoA => CoA + Chlorogenate (rxn01429; conditional)
NADP + Luteoforol <=> NADPH + H+ + Eriodictyol (rxn03352; conditional)
O2 + 2-Oxoglutarate + Eriodictyol => H2O + CO2 + Succinate + Luteolin (rxn02564; conditional)
NADPH + O2 + Luteolin => H2O + NADP + Quercetin (rxn04393; conditional)
O2 + 2-Oxoglutarate + Resivit => 2 H2O + CO2 + Succinate + 2 H+ + IdB 1027 (rxn03411; conditional)
O2 + 2-Oxoglutarate + Leucodelphinidin => 2 H2O + CO2 + Succinate + 2 H+ + Ephdine (rxn03412; conditional)
NADP + Leucodelphinidin <=> NADPH + H+ + Ampelopsin (rxn03413; conditional)
O2 + 2-Oxoglutarate + Resivit => H2O + CO2 + Succinate + Taxifolin (rxn03989; conditional)
NADPH + H+ + Resivit <=> H2O + NADP + Cianidanol (rxn04387; conditional)
NADPH + H+ + Leucodelphinidin <=> H2O + NADP + (+)-Gallocatechin (rxn04388; conditional)
O2 + 2-Oxoglutarate + cis-3,4-Leucopelargonidin => H2O + CO2 + Succinate + Aromadendrin (rxn04395; conditional)
O2 + 2-Oxoglutarate + Aromadendrin => H2O + CO2 + Succinate + Luteolin (rxn02241; conditional)
NADPH + H+ + cis-3,4-Leucopelargonidin <=> H2O + NADP + Afzelechin (rxn04466; conditional)
4-Coumaroyl-CoA + Quinate => CoA + p-Coumaroyl quinic acid (rxn05136; conditional)
3 H+ + 3 Malonyl-CoA + 4-Coumaroyl-CoA => 4 CoA + 3 CO2 + Isosalipurpol (rxn01179; conditional)
  requires: naringenin-chalcone synthase (EC 2.3.1.74) OR Chalcone synthase (EC 2.3.1.74)
Naringenin <=> Isosalipurpol (rxn01769; conditional)
NADPH + O2 + H+ + Naringenin => H2O + NADP + Eriodictyol (rxn01765; conditional)
O2 + 2-Oxoglutarate + Eriodictyol => CO2 + Succinate + Taxifolin (rxn02602; conditional)
3 H+ + 3 Malonyl-CoA + Cinnamoyl-CoA => 4 CoA + 3 CO2 + Pinocembrin chalcone (rxn07777; conditional)
Pinocembrin chalcone <=> Pinocembrin (rxn07780; conditional)
O2 + 2-Oxoglutarate + Pinocembrin => CO2 + Succinate + Pinobanksin (rxn07783; conditional)
O2 + 2-Oxoglutarate + Pinobanksin => H2O + CO2 + Succinate + H+ + Galangin (rxn07871; conditional)
3 H+ + 3 Malonyl-CoA + Feruloyl-CoA => 4 CoA + 3 CO2 + Homoeriodictyol chalcone (rxn07779; conditional)
Homoeriodictyol chalcone <=> Homoeriodictyol (rxn07782; gapfilling)
Butein <=> Butin (rxn07785; conditional)
O2 + 2-Oxoglutarate + Butin => CO2 + Succinate + Fustin (rxn07787; conditional)
NADP + Fisetinin-3,4-diol <=> NADPH + H+ + Fustin (rxn07789; conditional)
NADP + 5-Deoxyleucopelargonidin <=> NADPH + H+ + Garbanzol (rxn07788; conditional)
NADPH + O2 + H+ + Garbanzol => H2O + NADP + Fustin (rxn07822; conditional)
O2 + THC 4'-glucoside => H2O + Aureusidin 6-O-glucoside (rxn07798; conditional)
O2 + PHC 4'-O-glucoside => H2O + Bracteatin 6-O-glucoside (rxn07799; conditional)
O2 + 2 PHC 4'-O-glucoside => 2 H2O + 2 Aureusidin 6-O-glucoside (rxn07800; conditional)
UDP-glucose + Hesperetin <=> UDP + Hesperetin 7-O-glucoside (rxn07811; conditional)
UDP-L-rhamnose + Hesperetin 7-O-glucoside <=> UDP + Neohesperidin (rxn07812; conditional)
2 NADP + epi-Afzelechin <=> 2 NADPH + 4 H+ + Pelargonidin (rxn11670; conditional)
2 NADP + (-)-Epicatechin <=> 2 NADPH + 4 H+ + IdB 1027 (rxn11671; conditional)
2 NADP + (-)-Epigallocatechin <=> 2 NADPH + 4 H+ + Ephdine (rxn11672; conditional)
NADPH + O2 + H+ + Cinnamoyl-CoA => H2O + NADP + 4-Coumaroyl-CoA (rxn14020; conditional)
4-Coumaroyl-CoA + Shikimate => CoA + 4-Coumaroylshikimate (rxn01743; conditional)
NADPH + O2 + H+ + 4-Coumaroylshikimate => H2O + NADP + 5-O-Caffeoylshikimic acid (rxn07118; conditional)
CoA + 5-O-Caffeoylshikimic acid <=> Caffeoyl-CoA + Shikimate (rxn05137; conditional)
3 H+ + 3 Malonyl-CoA + Caffeoyl-CoA => 4 CoA + 3 CO2 + Eriodictyol chalcone (rxn07778; conditional)
Eriodictyol chalcone <=> Eriodictyol (rxn07781; gapfilling)
NADPH + O2 + H+ + Eriodictyol => H2O + NADP + Dihydrotricetin (rxn03353; conditional)
O2 + 2-Oxoglutarate + Dihydrotricetin => CO2 + Succinate + Ampelopsin (rxn03414; conditional)
O2 + 2-Oxoglutarate + Naringenin => CO2 + Succinate + Aromadendrin (rxn01767; conditional)
O2 + 2-Oxoglutarate + Naringenin => H2O + CO2 + Succinate + Apigenin (rxn01768; conditional)
NADPH + O2 + H+ + Apigenin => H2O + NADP + Luteolin (rxn04392; conditional)
UDP-glucose + Naringenin <=> UDP + Prunin (rxn02074; conditional)
UDP-L-rhamnose + Prunin <=> UDP + Naringin (rxn04635; conditional)
O2 + 2-Oxoglutarate + Dihydrotricetin => H2O + CO2 + Succinate + Tricetin (rxn04406; conditional)
Isoliquiritigenin <=> Liquiritigenin (rxn04411; conditional)
O2 + 2-Oxoglutarate + Liquiritigenin => CO2 + Succinate + Garbanzol (rxn07786; conditional)
NADPH + H+ + Naringenin <=> NADP + Apiforol (rxn04462; conditional)
NADPH + 4 H+ + 3 Malonyl-CoA + 4-Coumaroyl-CoA => H2O + NADP + 4 CoA + 3 CO2 + Isoliquiritigenin (rxn07219; conditional)
NADPH + O2 + H+ + Liquiritigenin => H2O + NADP + Butin (rxn07792; conditional)
DMAPP + Isosalipurpol => PPi + H+ + Desmethylxanthohumol (rxn07793; gapfilling)
UDP-glucose + Isosalipurpol <=> UDP + Phlorizin chalcone (rxn07803; conditional)
O2 + 2-Oxoglutarate + Pinocembrin => H2O + CO2 + Succinate + Chrysin (rxn07870; conditional)